EC 2.7.11.22: cyclin-dependent kinase (BRENDA) (part 18 of 23)

Variants (continued):
- yeast cells deficient in S phase Cdk activity acquire DNA damage, cdc7 mutants are unable to initiate DNA replication but have normal Cdk activity, induced double-strand break is promptly repaired; Saccharomyces cerevisiae [Enders 2006]
- C67W (mutation renders the resulting mutant protein p80cdc25-independent, while neither Leu, Ile nor Val has this effect); Schizosaccharomyces pombe [MacNeill 1993]
- D144N (defective in its kinase activity, weakly increases glucocorticoid receptor-induced transcriptional activity); Rattus norvegicus [Kino 2007]
- D144N (dominant-negative CDK5 mutant, results in a loss of motility of the cells through effects on the cytoskeleton, which correlates with dramatically lower invasive potential, leads to 79% reduction in the number of lung metastases per milligram of primary xenograft tumors); Homo sapiens [Strock 2006]
- D146N (mutant forms kinase-inactive complexes); Nicotiana tabacum [Harashima 2007]
- D146N (overexpression results in elongated cells after cell division is arrested, shows phosphorylation of T161); Nicotiana tabacum [Harashima 2007]
- D146N/T161A (retains a dominant-negative effect on cellular growth, shows phosphorylation of T161); Nicotiana tabacum [Harashima 2007]
- F143L (4-10fold increase in Pfmrk activity, significant kinase activity in the absence of either cyclin or PfMAT1); Plasmodium falciparum [Chen 2006]
- F91G (replacement of wild-type Cdk7 with a version sensitive to bulky ATP analogs in human cancer cells, designated Cdk7as); Homo sapiens [Larochelle 2007]
- K146A (mutant is unable to bind ATP); Homo sapiens [Shu 2007]
- K146A (mutation of the invariant lysine in subdomain II critical for ATP binding); Homo sapiens [Shu 2007]
- K178A (the mutant shows reduced affinity for inhibitory peptide TAALS); Homo sapiens [Chen 2008b]
- K22Q (site-directed mutagenesis, analysis of alterations in binding of INK4 proteins and IkappaBalpha compared to the wild-type enzyme); Homo sapiens [Li 2003a]
- K33R (the ATP-binding site is inactivated, no kinase activity); Nicotiana tabacum [Harashima 2007]
- K33T (dominant negative Cdk5); Rattus norvegicus [Saito 2007]
- K355M (catalytically inactive); Human betaherpesvirus 5 [Hume 2008]
- K355Q (mutant fails to induce phosphorylation of retinoblastoma protein); Human betaherpesvirus 5 [Hume 2008]
- K358M (inactive); Trypanosoma brucei [Monnerat 2013]
- K35m (site-directed mutagenesis of CDK4); Homo sapiens [Aggarwal 2010]
- K39R (site-directed mutagenesis, negative dominant kinase inactive mutant of PHOA, mutant strain shows defects in cell cycle and nuclear division); Aspergillus nidulans [Dou 2003]
- K41R (catalytically inactive); Homo sapiens, Mus musculus [Lewis 2008]
- N41S (site-directed mutagenesis, analysis of alterations in binding of INK4 proteins and IkappaBalpha compared to the wild-type enzyme); Homo sapiens [Li 2003a]
- R24C (naturally occurring activating point mutations R24C and R24H in CDK4 are not seen in sporadic pituitary adenomas, insulinomas, or Leydig cell tumours, but in melanomas, overview); Homo sapiens [Vax 2003]
- R24C (site-directed mutagenesis, analysis of alterations in binding of INK4 proteins and IkappaBalpha compared to the wild-type enzyme); Homo sapiens [Li 2003a]
- R24H (naturally occurring activating point mutations R24C and R24H in CDK4 are not seen in sporadic pituitary adenomas, insulinomas, or Leydig cell tumours, but in melanomas, overview); Homo sapiens [Vax 2003]
- S138K (4-10fold increase in Pfmrk activity, significant kinase activity in the absence of either cyclin or PfMAT1); Plasmodium falciparum [Chen 2006]
- S159E (the mutation of Cdk5 inhibits p35 binding); Homo sapiens [Hisanaga 2010]
- S227A (site-directed mutagenesis, phosphorylation site mutant); Homo sapiens [Sachs 2003]
- S308A (the mutant enzyme is primarily localized to the nucleus); Mus musculus [Oi 2017]
- S308D (the mutation mimicking the phosphorylated serine residue by aspartate substitution (S308D) changes CDKL5 localization to the cytosol); Mus musculus [Oi 2017]
- T14A (mutant enzyme does not induce germinal vesicle breakdown upon microinjection into oocytes); Xenopus laevis [Pickham 1992]
- T14A/Y15F (mutant enzyme does induce germinal vesicle breakdown upon microinjection into oocytes); Xenopus laevis [Pickham 1992]
- T14A/Y15F/T161A (mutant enzyme fails to induce germinal vesicle breakdown in oocytes and shows a decreased binding to cyclin B1 in coimmunoprecipitations); Xenopus laevis [Pickham 1992]
- T14A/Y15F/T161E (mutant enzyme fails to induce germinal vesicle breakdown in oocytes and shows a decreased binding to cyclin B1 in coimmunoprecipitations); Xenopus laevis [Pickham 1992]
- T160A (site-directed mutagenesis of CDK2, phosphorylation site mutant, the mutant is activated upon binding of cyclin E); Homo sapiens [Harwell 2004]
- T161A (mutant enzyme fails to induce germinal vesicle breakdown in oocytes and shows a decreased binding to cyclin B1 in coimmunoprecipitations); Xenopus laevis [Pickham 1992]
- T161A (mutant forms kinase-inactive complexes); Nicotiana tabacum [Harashima 2007]
- T161A (non-phosphorylatable mutant, overexpression has no effect on cellular growth, can bind to cyclins, but its relative binding affinity differs between CYCD2.1 and CYCD3.3 when compared to the wild-type, recombinant CDKA-T161A/cyclin D complex possesses no detectable kinase activity); Nicotiana tabacum [Harashima 2007]
- T161E (mutant enzyme fails to induce germinal vesicle breakdown in oocytes and shows a decreased binding to cyclin B1 in coimmunoprecipitations); Xenopus laevis [Pickham 1992]
- T161E (shows no phosphorylation of T161); Nicotiana tabacum [Harashima 2007]
- T177A (site-directed mutagenesis of CDK6); Homo sapiens [Cuomo 2011]
- Y15F (mutant enzyme does not induce germinal vesicle breakdown upon microinjection into oocytes); Xenopus laevis [Pickham 1992]
- Y180A (the mutant shows reduced affinity for inhibitory peptide TAALS); Homo sapiens [Chen 2008b]

Subunits:
- CDK2 exhibit a classical bi-lobal kinase fold with the C-terminus being alpha-helical and the N-terminus being a flexible hinge; Homo sapiens [Bartova 2005]
- complex formation of the active enzyme, coactivators and substrate, overview; Saccharomyces cerevisiae [Pic-Taylor 2004]
- regulatory subunit cyclin B and catalytic subunit Cdk1; Homo sapiens [Sanchez 2003]
- the enzyme has an open, active conformation and a closed, inactive conformation; Homo sapiens [Johnson 1996]
- the enzyme requires a cyclin as activating subunit; eukaryota [Adams 2001]
- x * 110000, recombinant CDK11p110, SDS-PAGE; Homo sapiens [Sachs 2003]
- x * 32000, calculation from nucleotide sequence; Drosophila melanogaster [Hellmich 1994]
- x * 33000 + x * 25000; Bos taurus [Lew 1992]
- x * 33931, SDS-PAGE; Bos taurus [Yang 1994]
- x * 34000; Mus musculus, Homo sapiens, Carassius auratus [Spurr 1990, Khatib 1993, Hirai 1992]
- x * 34000, PHOB, SDS-PAGE; Aspergillus nidulans [Dou 2003]
- x * 35000, SDS-PAGE; Saccharomyces cerevisiae [Zheng 2013]
- x * 37000, CDKB, SDS-PAGE, 34000-35000, putative two isoforms of CDKA, SDS-PAGE; Ostreococcus tauri [Corellou 2005]
- x * 43000; Homo sapiens [Grana 1994a]
- x * 58000, CDK11p58; Homo sapiens [Zong 2005]
- x * 58320, calculation from nucleotide sequence; Candida albicans [Navarro-Garcia 1995]
- x * 86000, SDS-PAGE; Trypanosoma brucei [Monnerat 2013]
- dimer (active for, with cyclin bound as second subunit); eukaryota [Hunter 1995]
- monomer; Saccharomyces cerevisiae, Homo sapiens [Kaldis 1996, Gu 2007]
- monomer (inactive form); eukaryota [Hunter 1995]

Molecular weight:
- 110000 Da (x * 110000, recombinant CDK11p110, SDS-PAGE); Homo sapiens [Sachs 2003]
- 25000 Da (immunoblot analysis); Bos taurus [Li 2006]
- 25000 Da (x * 33000 + x * 25000); Bos taurus [Lew 1992]
- 31000 Da (SDS-PAGE); Mus musculus [Hao 2009]
- 32000 Da (x * 32000, calculation from nucleotide sequence); Drosophila melanogaster [Hellmich 1994]
- 33000 Da (x * 33000 + x * 25000); Bos taurus [Lew 1992]
- 33931 Da (x * 33931, SDS-PAGE); Bos taurus [Yang 1994]
- 34000 Da (x * 34000); Mus musculus, Homo sapiens, Carassius auratus [Spurr 1990, Khatib 1993, Hirai 1992]
- 34000 Da (x * 34000, PHOB, SDS-PAGE); Aspergillus nidulans [Dou 2003]
- 35000 Da (x * 35000, SDS-PAGE); Saccharomyces cerevisiae [Zheng 2013]
- 37000 Da (x * 37000, CDKB, SDS-PAGE, 34000-35000, putative two isoforms of CDKA, SDS-PAGE); Ostreococcus tauri [Corellou 2005]
- 40000 Da (immunoblot analysis from testis); Mus musculus [Wohlbold 2006]
- 43000 Da (x * 43000); Homo sapiens [Grana 1994a]
- 450000 Da (complex of Cdk5, GSK3beta, and tau protein, gel filtration); Bos taurus [Li 2006]
- 50000 Da (SDS-PAGE); Homo sapiens [Shu 2007]
- 50000 Da (immunoprecipitation); Homo sapiens [Shu 2007]
- 58000 Da (x * 58000, CDK11p58); Homo sapiens [Zong 2005]
- 58320 Da (x * 58320, calculation from nucleotide sequence); Candida albicans [Navarro-Garcia 1995]
- 86000 Da (x * 86000, SDS-PAGE); Trypanosoma brucei [Monnerat 2013]

pH optimum:
- 7 (assay at); Homo sapiens [Bukczynska 2004, Sachs 2003, Lu 2005]
- 7.2 (assay at); Homo sapiens, Rattus norvegicus [Hamdane 2003, Darios 2005, Gompel 2004]
- 7.35 (assay at); Homo sapiens [Malmstroem 2012]
- 7.4 (assay at); Mus musculus, Chlorocebus aethiops, Homo sapiens, Rattus norvegicus, Saccharomyces cerevisiae [Takahashi 2003, Li 2003b, Habran 2005, VanderWel 2005, Van Dross 2005, Zhu 2005, Zhen 2004, Loog 2005]
- 7.4 (in vitro cytotoxicity assay at); Homo sapiens [Brana 2005]
- 7.4-7.6 (assay at); Homo sapiens [Moshe 2011]
- 7.5; Homo sapiens [Chen 2013]
- 7.5 (assay at); Homo sapiens, Mus musculus, Plasmodium falciparum, Marthasterias glacialis, Zea mays [Bain 2003, Shelton 2004, Li 2003a, Li 2004, Harwell 2004, Woodard 2003, Brana 2005, Gutierrez 2005, Liberal 2012]

Temperature optimum:
- 21 °C (assay at room temperature); Homo sapiens [Bain 2003]
- 23 °C (assay at); Homo sapiens, Xenopus laevis [D'Angiolella 2003]
- 25 °C (assay at); Homo sapiens [VanderWel 2005]
- 3 °C (assay at); Homo sapiens [Flores 2010]
- 30 °C (assay at); Mus musculus, Rattus norvegicus, Homo sapiens, Chlorocebus aethiops, Plasmodium falciparum, Marthasterias glacialis, Zea mays, Ostreococcus tauri [Takahashi 2003, Darios 2005, Shelton 2004, Li 2003a, Li 2004, Sachs 2003, Habran 2005, Woodard 2003, Brana 2005, Lu 2005, Van Dross 2005, Zhu 2005, Zhen 2004, Gompel 2004, Gutierrez 2005, Corellou 2005, Fu 2004, Moshe 2011, Liberal 2012]
- 30-37 °C (assay at); Homo sapiens [Chen 2013]
- 37 °C; Homo sapiens [Avraham 2007]
- 37 °C (assay at); Homo sapiens [Hamdane 2003, Bukczynska 2004, Harwell 2004]
- 37 °C (in vitro cytotoxicity assay at); Homo sapiens [Brana 2005]

Temperature range:
- 25-37 °C (in vivo); Saccharomyces cerevisiae [Pic-Taylor 2004]

Thermal stability:
- 45 °C (melting temperature (Tm). The Tm shifts are 6.8°C and 10.2°C at 10 mM and 100 mM CVT-313); Homo sapiens [Talapati 2020]

Stability:
- partially truncated NIMA is far more stable than the full length NIMA protein which likely accounts for its toxicity; Aspergillus nidulans [Pu 1995a]
- the PEST degradation sequence determines the short half-life of cyclin enzyme cofactors; Homo sapiens [Van Dross 2005]

Crystal structure:
- analysis of the crystal structure of the phosphorylated CDK2-cyclin A/substrate peptide complex, PDB-AC 1QMZ; Homo sapiens [Bartova 2005]
- bilobal structure analysis; Mammalia [Kemp 1994]
- cdk2, X-ray diffraction structure analysis; eukaryota [Adams 2001]
- cdk5 in complex with inhibitor 4a, X-ray diffraction structure determination and analysis at 1.90 A resolution; Homo sapiens [Malmstroem 2012]
- CDK6/cyclin V in complex with flavonol inhibitor fisetin, X-ray diffraction structure determination and analysis at 2.9 A resolution, modeling; Homo sapiens [Lu 2005]
- crystal structure and mutational analysis of the human CDK2 kinase complex with cell cycle-regulatory protein CksHs1; Homo sapiens [Bourne 1996]
- crystal structure of a complex between CDK2 and (-)-cis-5,7-dihydroxyphenyl-8-[4-(3-hydroxy-1-methyl)piperidinyl] -4H-1-benzopyran-4-one hydrochloride hemihydrate, L868276; Homo sapiens [De Azevedo 1996]
- crystal structure of the human cyclinA-cyclin-dependent kinase2 (CDK2)-ATP complex determined at 2.3 A resolution; Homo sapiens [Jeffrey 1995]
- crystal structure of the p27Kip1 cyclin-dependent-kinase inhibitor bound to the cyclin A-Cdk2 complex; Homo sapiens [Russo 1996b]
- crystal structure of the phosphorylated CDK2-cyclinA-ATP gamma S complex determined at 2.6 A resolution; Homo sapiens [Russo 1996a]
- crystal structures of the human CDK2 apoenzyme and its Mg2+ ATP complex, determined to 2.4 A resolution. The structure is bi-lobate, but contains a unique helix-loop segment that interferes with ATP and protein substrate binding and probably plays a key part in the regulation of all cyclin-dependent kinases; Homo sapiens [De Bondt 1993]
- cyclin-dependent kinase-2 complex with mitogen-activated protein kinase-activated protein kinase 2 inhibitor TEI-I01800, sitting drop vapor diffusion method, using 0.1 M HEPES pH 7.4, 10-15% (w/v) PEG 3350 and 50 mM ammonium acetate; Homo sapiens [Fujino 2013]
- hanging-drop vapor-diffusion method at 18°C, the crystal structure of CDK2 bound to 2-[2-hydroxyethyl-[6-[(4-methoxyphenyl)methylamino]-9-propan-2-ylpurin-2-yl]amino]ethanol (CVT-313) is determined to a resolution of 1.74 A; Homo sapiens [Talapati 2020]
- high-resolution crystal structures of cyclin-dependent kinase 2 with and without ATP; Homo sapiens [Schulze-Gahmen 1996]
- molecular modeling of CDK2-cyclin A crystal structure, PDB code 1hck, with bound pyrazolo[3,4-c]pyridazine inhibitors; Homo sapiens [Brana 2005]
- p27KIP1-cyclin A-CDK2 complex, X-ray diffraction structure determination and analysis; Homo sapiens [Cuomo 2011]
- Pho85-Pcl10 in complex with ATPgammaS, hanging drop vapor diffusion method, using 22-25% (w/v) polyethylene glycol 5000 monomethyl ether, 0.1 M MES, pH 6.4, at 25°C; Saccharomyces cerevisiae [Zheng 2013]

References:
[Hunter 1995] Hunter, T. Protein kinases and phosphatases: the yin and yang of protein phosphorylation and signaling (1995), Cell, 80, 225-236.
[Kemp 1994] Kemp, B.E.; Parker, M.W.; Hu, S.; Tiganis, T.; House, C. Substrate and pseudosubstrate interactions with protein kinases: determinants of specificity (1994), Trends Biochem. Sci., 19, 440-444.
[Johnson 1996] Johnson, L.N.; Noble, M.E.M.; Owen, D.J. Active and inactive protein kinases: structural basis for regulation (1996), Cell, 85, 149-158.
[Adams 2001] Adams, J.A. Kinetic and catalytic mechanisms of protein kinases (2001), Chem. Rev., 101, 2271-2290.
[MacNeill 1993] MacNeill, S.A.; Nurse, P. Mutational analysis of the fission yeast p34cdc2 protein kinase gene (1993), Mol. Gen. Genet., 236, 415-426.
[Spurr 1990] Spurr, N.K.; Gough, A.C.; Lee, M.G. Cloning of the mouse homologue of the yeast cell cycle control gene cdc2 (1990), DNA Seq., 1, 49-54.
[Khatib 1993] Khatib, Z.A.; Matsushime, H.; Valentine, M.; Shapiro, D.N.; Sherr, C.J.; Look, A.T. Coamplification of the CDK4 gene with MDM2 and GLI in human sarcomas (1993), Cancer Res., 53, 5535-5541.
[Pickham 1992] Pickham, K.M.; Meyer, A.N.; Li, J.; Donoghue, D.J. Requirement of mosXe protein kinase for meiotic maturation of Xenopus oocytes induced by a cdc2 mutant lacking regulatory phosphorylation sites (1992), Mol. Cell. Biol., 12, 3192-3203.
[Schulze-Gahmen 1996] Schulze-Gahmen, U.; De Bondt, H.L.; Kim, S.H. High-resolution crystal structures of human cyclin-dependent kinase 2 with and without ATP: bound waters and natural ligand as guides for inhibitor design (1996), J. Med. Chem., 39, 4540-4546.
[Russo 1996a] Russo, A.A.; Jeffrey, P.D.; Pavletich, N.P. Structural basis of cyclin-dependent kinase activation by phosphorylation (1996), Nat. Struct. Biol., 3, 696-700.
[Russo 1996b] Russo, A.A.; Jeffrey, P.D.; Patten, A.K.; Massague, J.; Pavletich, N.P. Crystal structure of the p27Kip1 cyclin-dependent-kinase inhibitor bound to the cyclin A-Cdk2 complex (1996), Nature, 382, 325-331.
[De Azevedo 1996] De Azevedo, W.F., Jr.; Mueller-Dieckmann, H.J.; Schulze-Gahmen, U.; Worland, P.J.; Sausville, E.; Kim, S.H. Structural basis for specificity and potency of a flavonoid inhibitor of human CDK2, a cell cycle kinase (1996), Proc. Natl. Acad. Sci. USA, 93, 2735-2740.
[Bourne 1996] Bourne, Y.; Watson, M.H.; Hickey, M.J.; Holmes, W.; Rocque, W.; Reed, S.I.; Tainer, J.A. Crystal structure and mutational analysis of the human CDK2 kinase complex with cell cycle-regulatory protein CksHs1 (1996), Cell, 84, 863-874.
[Jeffrey 1995] Jeffrey, P.D.; Russo, A.A.; Polyak, K.; Gibbs, E.; Hurwitz, J.; Massague, J.; Pavletich, N.P. Mechanism of CDK activation revealed by the structure of a cyclinA-CDK2 complex (1995), Nature, 376, 313-320.
[De Bondt 1993] De Bondt, H.L.; Rosenblatt, J.; Jancarik, J.; Jones, H.D.; Morgan, D.O.; Kim, S.H. Crystal structure of cyclin-dependent kinase 2 (1993), Nature, 363, 595-602.
[Navarro-Garcia 1995] Navarro-Garcia, F.; Sanchez, M.; Pla, J.; Nombela, C. Functional characterization of the MKC1 gene of Candida albicans, which encodes a mitogen-activated protein kinase homolog related to cell integrity (1995), Mol. Cell. Biol., 15, 2197-2206.
[Hirai 1992] Hirai, T.; Yamashita, M.; Yoshikuni, M.; Tokumoto, T.; Kajiura, H.; Sakai, N.; Nagahama, Y. Isolation and characterization of goldfish cdk2, a cognate variant of the cell cycle regulator cdc2 (1992), Dev. Biol., 152, 113-120.
[Hellmich 1994] Hellmich, M.R.; Kennison, J.A.; Hampton, L.L.; Battey, J.F. Cloning and characterization of the Drosophila melanogaster CDK5 homolog (1994), FEBS Lett., 356, 317-321.
[Yang 1994] Yang, L.; Farin, C.E. Identification of cDNAs encoding bovine cyclin B and Cdk1/Cdc2 (1994), Gene, 141, 283-286.
[Grana 1994a] Grana, X.; De Luca, A.; Sang, N.; Fu, Y.; Claudio, P.P.; Rosenblatt, J.; Morgan, D.O.; Giordano, A. PITALRE, a nuclear CDC2-related protein kinase that phosphorylates the retinoblastoma protein in vitro (1994), Proc. Natl. Acad. Sci. USA, 91, 3834-3838.
[Lew 1992] Lew, J.; Winkfein, R.J.; Paudel, H.K.; Wang, J.H. Brain proline-directed protein kinase is a neurofilament kinase which displays high sequence homology to p34cdc2 (1992), J. Biol. Chem., 267, 25922-25926.
[Kaldis 1996] Kaldis, P.; Sutton, A.; Solomon, M.J. The Cdk-activating kinase (CAK) from budding yeast (1996), Cell, 86, 553-564.
[Pu 1995a] Pu, R.T.; Osmani, S.A. Mitotic destruction of the cell cycle regulated NIMA protein kinase of Aspergillus nidulans is required for mitotic exit (1995), EMBO J., 14, 995-1003.
[Bain 2003] Bain, J.; McLauchlan, H.; Elliott, M.; Cohen, P. The specificities of protein kinase inhibitors: an update (2003), Biochem. J., 371, 199-204.
[Takahashi 2003] Takahashi, S.; Saito, T.; Hisanaga, S.; Pant, H.C.; Kulkarni, A.B. Tau phosphorylation by cyclin-dependent kinase 5/p39 during brain development reduces its affinity for microtubules (2003), J. Biol. Chem., 278, 10506-10515.
[Hamdane 2003] Hamdane, M.; Sambo, A.V.; Delobel, P.; Begard, S.; Violleau, A.; Delacourte, A.; Bertrand, P.; Benavides, J.; Buee, L. Mitotic-like tau phosphorylation by p25-Cdk5 kinase complex (2003), J. Biol. Chem., 278, 34026-34034.
[Darios 2005] Darios, F.; Muriel, M.P.; Khondiker, M.E.; Brice, A.; Ruberg, M. Neurotoxic calcium transfer from endoplasmic reticulum to mitochondria is regulated by cyclin-dependent kinase 5-dependent phosphorylation of tau (2005), J. Neurosci., 25, 4159-4168.
[Shelton 2004] Shelton, S.B.; Krishnamurthy, P.; Johnson, G.V. Effects of cyclin-dependent kinase-5 activity on apoptosis and tau phosphorylation in immortalized mouse brain cortical cells (2004), J. Neurosci. Res., 76, 110-120.
[Bukczynska 2004] Bukczynska, P.; Klingler-Hoffmann, M.; Mitchelhill, K.I.; Lam, M.H.C.; Ciccomancini, M.; Tonks, N.K.; Sarcevic, B.; Kemp, B.E.; Tiganis, T. The T-cell protein tyrosine phosphatase is phosphorylated on Ser-304 by cyclin-dependent protein kinases in mitosis (2004), Biochem. J., 380, 939-949.
[Li 2003a] Li, J.; Joo, S.H.; Tsai, M.D. An NF-kappaB-specific inhibitor, IkappaBalpha, binds to and inhibits cyclin-dependent kinase 4 (2003), Biochemistry, 42, 13476-13483.
[Li 2004] Li, J.; Melvin, W.S.; Tsai, M.D.; Muscarella, P. The nuclear protein p34SEI-1 regulates the kinase activity of cyclin-dependent kinase 4 in a concentration-dependent manner (2004), Biochemistry, 43, 4394-4399.
[Sachs 2003] Sachs, N.A.; Vaillancourt, R.R. Cyclin-dependent kinase 11p110 activity in the absence of CK2 (2003), Biochim. Biophys. Acta, 1624, 98-108.
[Zong 2005] Zong, H.; Li, Z.; Liu, L.; Hong, Y.; Yun, X.; Jiang, J.; Chi, Y.; Wang, H.; Shen, X.; Hu, Y.; Niu, Z.; Gu, J. Cyclin-dependent kinase 11(p58) interacts with HBO1 and enhances its histone acetyltransferase activity (2005), FEBS Lett., 579, 3579-3588.
[D'Angiolella 2003] D'Angiolella, V.; Mari, C.; Nocera, D.; Rametti, L.; Grieco, D. The spindle checkpoint requires cyclin-dependent kinase activity (2003), Genes Dev., 17, 2520-2525.
[Dou 2003] Dou, X.; Wu, D.; An, W.; Davies, J.; Hashmi, S.B.; Ukil, L.; Osmani, S.A. The PHOA and PHOB cyclin-dependent kinases perform an essential function in Aspergillus nidulans (2003), Genetics, 165, 1105-1115.
[Li 2003b] Li, B.S.; Ma, W.; Jaffe, H.; Zheng, Y.; Takahashi, S.; Zhang, L.; Kulkarni, A.B.; Pant, H.C. Cyclin-dependent kinase-5 is involved in neuregulin-dependent activation of phosphatidylinositol 3-kinase and Akt activity mediating neuronal survival (2003), J. Biol. Chem., 278, 35702-35709.
[Harwell 2004] Harwell, R.M.; Mull, B.B.; Porter, D.C.; Keyomarsi, K. Activation of cyclin-dependent kinase 2 by full length and low molecular weight forms of cyclin E in breast cancer cells (2004), J. Biol. Chem., 279, 12695-12705.
[Habran 2005] Habran, L.; Bontems, S.; Di Valentin, E.; Sadzot-Delvaux, C.; Piette, J. Varicella-Zoster Virus IE63 Protein Phosphorylation by Roscovitine-sensitive Cyclin-dependent Kinases Modulates Its Cellular Localization and Activity (2005), J. Biol. Chem., 280, 29135-29143.
[Vax 2003] Vax, V.V.; Bibi, R.; Diaz-Cano, S.; Gueorguiev, M.; Kola, B.; Borboli, N.; Bressac-de Paillerets, B.; Walker, G.J.; Dedov, II; Grossman, A.B.; Korbonits, M. Activating point mutations in cyclin-dependent kinase 4 are not seen in sporadic pituitary adenomas, insulinomas or Leydig cell tumours (2003), J. Endocrinol., 178, 301-310.
[Woodard 2003] Woodard, C.L.; Li, Z.; Kathcart, A.K.; Terrell, J.; Gerena, L.; Lopez-Sanchez, M.; Kyle, D.E.; Bhattacharjee, A.K.; Nichols, D.A.; Ellis, W.; Prigge, S.T.; Geyer, J.A.; Waters, N.C. Oxindole-based compounds are selective inhibitors of Plasmodium falciparum cyclin dependent protein kinases (2003), J. Med. Chem., 46, 3877-3882.
[VanderWel 2005] VanderWel, S.N.; Harvey, P.J.; McNamara, D.J.; Repine, J.T.; Keller, P.R.; Quin, J.3rd.; Booth, R.J.; Elliott, W.L.; Dobrusin, E.M.; Fry, D.W.; Toogood, P.L. Pyrido[2,3-d]pyrimidin-7-ones as specific inhibitors of cyclin-dependent kinase 4 (2005), J. Med. Chem., 48, 2371-2387.
[Brana 2005] Brana, M.F.; Cacho, M.; Garcia, M.L.; Mayoral, E.P.; Lopez, B.; de Pascual-Teresa, B.; Ramos, A.; Acero, N.; Llinares, F.; Munoz-Mingarro, D.; Lozach, O.; Meijer, L. Pyrazolo[3,4-c]pyridazines as novel and selective inhibitors of cyclin-dependent kinases (2005), J. Med. Chem., 48, 6843-6854.
[Lu 2005] Lu, H.; Chang, D.J.; Baratte, B.; Meijer, L.; Schulze-Gahmen, U. Crystal structure of a human cyclin-dependent kinase 6 complex with a flavonol inhibitor, fisetin (2005), J. Med. Chem., 48, 737-743.
[Van Dross 2005] Van Dross, R.; Yao, S.; Asad, S.; Westlake, G.; Mays, D.J.; Barquero, L.; Duell, S.; Pietenpol, J.A.; Browning, P.J. Constitutively active K-cyclin/cdk6 kinase in Kaposi sarcoma-associated herpesvirus-infected cells (2005), J. Natl. Cancer Inst., 97, 656-666.
[Zhu 2005] Zhu, Y.S.; Saito, T.; Asada, A.; Maekawa, S.; Hisanaga, S. Activation of latent cyclin-dependent kinase 5 (Cdk5)-p35 complexes by membrane dissociation (2005), J. Neurochem., 94, 1535-1545.
[Sanchez 2003] Sanchez, V.; McElroy, A.K.; Spector, D.H. Mechanisms governing maintenance of Cdk1/cyclin B1 kinase activity in cells infected with human cytomegalovirus (2003), J. Virol., 77, 13214-13224.
[Pic-Taylor 2004] Pic-Taylor, A.; Darieva, Z.; Morgan, B.A.; Sharrocks, A.D. Regulation of cell cycle-specific gene expression through cyclin-dependent kinase-mediated phosphorylation of the forkhead transcription factor Fkh2p (2004), Mol. Cell. Biol., 24, 10036-10046.
[Zhen 2004] Zhen, X.; Goswami, S.; Abdali, S.A.; Gil, M.; Bakshi, K.; Friedman, E. Regulation of cyclin-dependent kinase 5 and calcium/calmodulin-dependent protein kinase II by phosphatidylinositol-linked dopamine receptor in rat brain (2004), Mol. Pharmacol., 66, 1500-1507.
[Loog 2005] Loog, M.; Morgan, D.O. Cyclin specificity in the phosphorylation of cyclin-dependent kinase substrates (2005), Nature, 434, 104-108.
[Gompel 2004] Gompel, M.; Soulie, C.; Ceballos-Picot, I.; Meijer, L. Expression and activity of cyclin-dependent kinases and glycogen synthase kinase-3 during NT2 neuronal differentiation (2004), Neurosignals, 13, 134-143.
[Gutierrez 2005] Gutierrez, R.; Quiroz-Figueroa, F.; Vazquez-Ramos, J.M. Maize cyclin D2 expression, associated kinase activity, and effect of phytohormones during germination (2005), Plant Cell Physiol., 46, 166-173.
[Corellou 2005] Corellou, F.; Camasses, A.; Ligat, L.; Peaucellier, G.; Bouget, F.Y. Atypical regulation of a green lineage-specific B-type cyclin-dependent kinase (2005), Plant Physiol., 138, 1627-1636.
[Fu 2004] Fu, A.K.; Fu, W.Y.; Ng, A.K.; Chien, W.W.; Ng, Y.P.; Wang, J.H.; Ip, N.Y. Cyclin-dependent kinase 5 phosphorylates signal transducer and activator of transcription 3 and regulates its transcriptional activity (2004), Proc. Natl. Acad. Sci. USA, 101, 6728-6733.
[Bartova 2005] Bartova, I.; Otyepka, M.; Kriz, Z.; Koca, J. The mechanism of inhibition of the cyclin-dependent kinase-2 as revealed by the molecular dynamics study on the complex CDK2 with the peptide substrate HHASPRK (2005), Protein Sci., 14, 445-451.
[Li 2006] Li, T.; Hawkes, C.; Qureshi, H.Y.; Kar, S.; Paudel, H.K. Cyclin-dependent protein kinase 5 primes microtubule-associated protein tau site-specifically for glycogen synthase kinase 3beta (2006), Biochemistry, 45, 3134-3145.
[Gu 2007] Gu, J.; Bourne, P.E. Identifying allosteric fluctuation transitions between different protein conformational states as applied to cyclin dependent kinase 2 (2007), BMC Bioinformatics, 8, 45.
[Strock 2006] Strock, C.J.; Park, J.I.; Nakakura, E.K.; Bova, G.S.; Isaacs, J.T.; Ball, D.W.; Nelkin, B.D. Cyclin-dependent kinase 5 activity controls cell motility and metastatic potential of prostate cancer cells (2006), Cancer Res., 66, 7509-7515.
[Wohlbold 2006] Wohlbold, L.; Larochelle, S.; Liao, J.C.; Livshits, G.; Singer, J.; Shokat, K.M.; Fisher, R.P. The cyclin-dependent kinase (CDK) family member PNQALRE/CCRK supports cell proliferation but has no intrinsic CDK-activating kinase (CAK) activity (2006), Cell Cycle, 5, 546-554.
[Enders 2006] Enders, G.H.; Maude, S.L. Traffic safety for the cell: influence of cyclin-dependent kinase activity on genomic stability (2006), Gene, 371, 1-6.
[Avraham 2007] Avraham, E.; Rott, R.; Liani, E.; Szargel, R.; Engelender, S. Phosphorylation of Parkin by the cyclin-dependent kinase 5 at the linker region modulates its ubiquitin-ligase activity and aggregation (2007), J. Biol. Chem., 282, 12842-12850.
[Chen 2006] Chen, Y.; Jirage, D.; Caridha, D.; Kathcart, A.K.; Cortes, E.A.; Dennull, R.A.; Geyer, J.A.; Prigge, S.T.; Waters, N.C. Identification of an effector protein and gain-of-function mutants that activate Pfmrk, a malarial cyclin-dependent protein kinase (2006), Mol. Biochem. Parasitol., 149, 48-57.
[Larochelle 2007] Larochelle, S.; Merrick, K.A.; Terret, M.E.; Wohlbold, L.; Barboza, N.M.; Zhang, C.; Shokat, K.M.; Jallepalli, P.V.; Fisher, R.P. Requirements for Cdk7 in the assembly of Cdk1/cyclin B and activation of Cdk2 revealed by chemical genetics in human cells (2007), Mol. Cell, 25, 839-850.
[Kino 2007] Kino, T.; Ichijo, T.; Amin, N.D.; Kesavapany, S.; Wang, Y.; Kim, N.; Rao, S.; Player, A.; Zheng, Y.L.; Garabedian, M.J.; Kawasaki, E.; Pant, H.C.; Chrousos, G.P. Cyclin-dependent kinase 5 differentially regulates the transcriptional activity of the glucocorticoid receptor through phosphorylation: clinical implications for the nervous system response to glucocorticoids and stress (2007), Mol. Endocrinol., 21, 1552-1568.
[Harashima 2007] Harashima, H.; Shinmyo, A.; Sekine, M. Phosphorylation of threonine 161 in plant cyclin-dependent kinase A is required for cell division by activation of its associated kinase (2007), Plant J., 52, 435-448.
[Shu 2007] Shu, F.; Lv, S.; Qin, Y.; Ma, X.; Wang, X.; Peng, X.; Luo, Y.; Xu, B.E.; Sun, X.; Wu, J. Functional characterization of human PFTK1 as a cyclin-dependent kinase (2007), Proc. Natl. Acad. Sci. USA, 104, 9248-9253.
[Saito 2007] Saito, T.; Konno, T.; Hosokawa, T.; Asada, A.; Ishiguro, K.; Hisanaga, S. p25/cyclin-dependent kinase 5 promotes the progression of cell death in nucleus of endoplasmic reticulum-stressed neurons (2007), J. Neurochem., 102, 133-140.
[Lewis 2008] Lewis, A.E.; Rusten, M.; Hoivik, E.A.; Vikse, E.L.; Hansson, M.L.; Wallberg, A.E.; Bakke, M. Phosphorylation of steroidogenic factor 1 is mediated by cyclin-dependent kinase 7 (2008), Mol. Endocrinol., 22, 91-104.
[Chen 2008b] Chen, H.; Van Duyne, R.; Zhang, N.; Kashanchi, F.; Zeng, C. A novel binding pocket of cyclin-dependent kinase 2 (2008), Proteins, 74, 122-132.
[Hume 2008] Hume, A.J.; Finkel, J.S.; Kamil, J.P.; Coen, D.M.; Culbertson, M.R.; Kalejta, R.F. Phosphorylation of retinoblastoma protein by viral protein with cyclin-dependent kinase function (2008), Science, 320, 797-799.
[Hao 2009] Hao, Y.; Pan, D.; Zhang, M.; Xu, J.; Li, L.; Wei, J.; Wang, X. The neuroprotective effects of cyclin-dependent kinase-5 inhibition in mice with Niemann-Pick disease type C (2009), J. Huazhong Univ. Sci. Technol. Med. Sci., 29, 324-329.
[Malmstroem 2012] Malmstroem, J.; Viklund, J.; Slivo, C.; Costa, A.; Maudet, M.; Sandelin, C.; Hiller, G.; Olsson, L.L.; Aagaard, A.; Geschwindner, S.; Xue, Y.; Vasaenge, M. Synthesis and structure-activity relationship of 4-(1,3-benzothiazol-2-yl)-thiophene-2-sulfonamides as cyclin-dependent kinase 5 (cdk5)/p25 inhibitors (2012), Bioorg. Med. Chem. Lett., 22, 5919-5923.
[Aggarwal 2010] Aggarwal, P.; Vaites, L.P.; Kim, J.K.; Mellert, H.; Gurung, B.; Nakagawa, H.; Herlyn, M.; Hua, X.; Rustgi, A.K.; McMahon, S.B.; Diehl, J.A. Nuclear cyclin D1/CDK4 kinase regulates CUL4 expression and triggers neoplastic growth via activation of the PRMT5 methyltransferase (2010), Cancer Cell, 18, 329-340.
[Flores 2010] Flores, O.; Wang, Z.; Knudsen, K.E.; Burnstein, K.L. Nuclear targeting of cyclin-dependent kinase 2 reveals essential roles of cyclin-dependent kinase 2 localization and cyclin E in vitamin D-mediated growth inhibition (2010), Endocrinology, 151, 896-908.
[Moshe 2011] Moshe, Y.; Bar-On, O.; Ganoth, D.; Hershko, A. Regulation of the action of early mitotic inhibitor 1 on the anaphase-promoting complex/cyclosome by cyclin-dependent kinases (2011), J. Biol. Chem., 286, 16647-16657.
[Cuomo 2011] Cuomo, M.E.; Platt, G.M.; Pearl, L.H.; Mittnacht, S. Cyclin-cyclin-dependent kinase regulatory response is linked to substrate recognition (2011), J. Biol. Chem., 286, 9713-9725.
[Hisanaga 2010] Hisanaga, S.; Endo, R. Regulation and role of cyclin-dependent kinase activity in neuronal survival and death (2010), J. Neurochem., 115, 1309-1321.
[Liberal 2012] Liberal, V.; Martinsson-Ahlzen, H.S.; Liberal, J.; Spruck, C.H.; Widschwendter, M.; McGowan, C.H.; Reed, S.I. Cyclin-dependent kinase subunit (Cks) 1 or Cks2 overexpression overrides the DNA damage response barrier triggered by activated oncoproteins (2012), Proc. Natl. Acad. Sci. USA, 109, 2754-2759.
[Chen 2013] Chen, N.; Yang, H.; Niu, J.; Liu, S. Determination of kinetic parameters and structure-activity relationships of ginsenosides as inhibitors of cyclin-dependent kinase 5/p25 using ultra-pressure liquid chromatography with triple quadrupole tandem mass spectrometry (2013), Rapid Commun. Mass Spectrom., 27, 985-992.
[Zheng 2013] Zheng, F.; Quiocho, F.A. New structural insights into phosphorylation-free mechanism for full cyclin-dependent kinase (CDK)-cyclin activity and substrate recognition (2013), J. Biol. Chem., 288, 30682-30692.
[Fujino 2013] Fujino, A.; Fukushima, K.; Kubota, T.; Kosugi, T.; Takimoto-Kamimura, M. Crystal structure of human cyclin-dependent kinase-2 complex with MK2 inhibitor TEI-I01800: insight into the selectivity (2013), J. Synchrotron Radiat., 20, 905-909.
[Monnerat 2013] Monnerat, S.; Almeida Costa, C.I.; Forkert, A.C.; Benz, C.; Hamilton, A.; Tetley, L.; Burchmore, R.; Novo, C.; Mottram, J.C.; Hammarton, T.C. Identification and functional characterisation of CRK12:CYC9, a novel cyclin-dependent kinase (CDK)-cyclin complex in Trypanosoma brucei (2013), PLoS ONE, 8, e67327.
[Talapati 2020] Talapati, S.; Nataraj, V.; Pothuganti, M.; Gore, S.; Ramachandra, M.; Antony, T.; More, S.; Krishnamurthy, N. Structure of cyclin-dependent kinase 2 (CDK2) in complex with the specific and potent inhibitor CVT-313 (2020), Acta Crystallogr. Sect. F, 76, 350-356 .
[Oi 2017] Oi, A.; Katayama, S.; Hatano, N.; Sugiyama, Y.; Kameshita, I.; Sueyoshi, N. Subcellular distribution of cyclin-dependent kinase-like 5 (CDKL5) is regulated through phosphorylation by dual specificity tyrosine-phosphorylation-regulated kinase 1A (DYRK1A) (2017), Biochem. Biophys. Res. Commun., 482, 239-245 .